UMP biosynthesis via de novo pathway in Phycomyces blakesleeanus (strain ATCC 8743b / DSM 1359 / FGSC 10004 / NBRC 33097 / NRRL 1555)

Class: Pyrimidine metabolism

Sub-pathway: UMP from orotate
Step 2 of 2: Orotidine 5'-phosphate decarboxylase, gene pyrG, UniProt P21593, EC 4.1.1.23
  orotidine 5'-phosphate + H(+) = UMP + CO2 [RHEA:11596]
